# hsa-miR-4535

Organism: Homo sapiens
Source: miRTarBase
Content: experimentally tested microRNA to target interactions; genes are those of the organism named

Weak evidence from HITS-CLIP, PMID 19536157 (2):
INF2, TM4SF18

Weak evidence from HITS-CLIP, PMID 23824327 (6):
- AKIRIN1 (akirin 1)
- SAMD12 (sterile alpha motif domain containing 12)
- AGBL5 (AGBL carboxypeptidase 5)
- SSTR3 (somatostatin receptor 3)
- PYCR3 (pyrroline-5-carboxylate reductase 3)
- C10orf67 (chromosome 10 open reading frame 67)

Weak evidence from HITS-CLIP, PMID 24906430 (1):
- UBN2 (ubinuclein 2)

Weak evidence from HITS-CLIP, PMID 27418678 (1):
TTYH1

Weak evidence from PAR-CLIP, PMID 20371350 (2):
RCC2, SURF6

Weak evidence from PAR-CLIP, PMID 21572407 (1):
MAT2A

Weak evidence from PAR-CLIP, PMID 22012620 (5):
CYP20A1, PDZD8, SPA17, RAB44, PPP6R1

Weak evidence from PAR-CLIP, PMID 23446348 (3):
SNTN CREBRF H3C1

Weak evidence from PAR-CLIP, PMID 23592263 (9):
BUB3, CLCN5, FADS1, GDE1, IGF1R, KRT8, RNF20, TMEM239, ZNRF3

Weak evidence from PAR-CLIP, PMID 26701625 (3):
- H2AC15 (H2A clustered histone 15)
- WDR45B (WD repeat domain 45B)
- PABPN1 (poly(A) binding protein nuclear 1)
